Pathway: protoheme biosynthesis
Organism: Staphylococcus aureus (strain JH1)

Class: Porphyrin-containing compound metabolism

Member: Coproheme decarboxylase, gene chdC (SaurJH1_0625), UniProt A6TZ65, EC 1.3.98.5
  Fe-coproporphyrin III + 2 H2O2 + 2 H(+) => heme b + 2 CO2 + 4 H2O [RHEA:56516]
  Fe-coproporphyrin III + H2O2 + H(+) => harderoheme III + CO2 + 2 H2O [RHEA:57940]
  harderoheme III + H2O2 + H(+) => heme b + CO2 + 2 H2O [RHEA:57944]
  Cofactors: Fe-coproporphyrin III
  Function: Involved in coproporphyrin-dependent heme b biosynthesis. Catalyzes the decarboxylation of Fe-coproporphyrin III (coproheme) to heme b (protoheme IX), the last step of the pathway. The reaction occurs in a stepwise manner with a three-propionate intermediate.
  Evidence for the pathway: by sequence model
